One subsystem of Thomas2014 - The effect of aspirin resistance on platelet metabolism (constraint-based modelling) (BioModels MODEL1401290000), a genome-scale metabolic model of an unnamed organism: 1 reaction and 2 genes.

1. acetyl-CoA carboxylase, EC 6.4.1.2
   ATP cytosol + Acetyl-CoA cytosol + Bicarbonate cytosol → ADP cytosol + Phosphate cytosol + Malonyl-CoA cytosol + H+ cytosol  (cytosol)
   Genes: 32 or 31

Subsystem: Fatty Acid Metabolism